Tankyrase Inhibitor for Cardiac Tissue Regeneration: an In-silico Approach
Tankyrase Inhibitor for Cardiac Tissue Regeneration: an In-silico Approach. Faezeh Sadat Hosseini, et al. Iran J Pharm Res. 2021 Autumn;20(4):315-328. PMC8842603, F1

Overview of Wnt/β-catenin signaling pathway. In the absences of Wnt signaling degradation and phosphorylation of β-catenin will occur by the destruction complex, consisting of Axin, casein kinase 1α (CK1α), glycogen synthase kinase 3β (GSK3β), and the tumor suppressor adenomatous polyposis coli (APC) and in the presence of Wnt signaling cytosolic β-catenin translocation to the nucleus and transcript the genes. Tankyrase stabilized the β-catenin degradation by poly(ADP-ribosyl)ation (PARsylation) of Axin. Inhibitors of tankyrase (TNKSi) stabilize the AXIN and inhibit the Wnt/β-catenin signaling pathway

Automatic matches of the figure's words to Homo sapiens gene names (unchecked): APC, CTNNB1, LRP6, LRP5, TNKS
